Cholesterol Metabolism in Homo sapiens
Subsystem of Bordbar2011_TissueSpecific-Hepatocyte_MetabolicNetwork (BioModels MODEL1111070001), a genome-scale metabolic model of Homo sapiens. It holds 1 reaction and 2 genes.

1. acyl-coA cholesterol acyltransferase, Hepatocyte (ACAT_Hsa_Hep)
   Cholesterol + 0.001 average fatty-acyl CoA, human hepatocyte → 0.001 Cholesterol ester, hepatocyte + CoA  (cytoplasm)
   Genes: NM_003101.4 or (NM_003101.4 and NM_003578.3) or NM_003578.3

Genes: NM_003101.4, NM_003578.3